cumene hydroperoxide
Bradysia odoriphaga, Comparative Toxicogenomics Database, MeSH C007164

Interactions in context:
- GSTD2 protein results in increased reduction of and results in decreased susceptibility to cumene hydroperoxide (PMID 31411878)
